EC 1.2.1.67: vanillin dehydrogenase

Class: Oxidoreductases (EC 1.-.-.-) > Acting on the aldehyde or oxo group of donors (EC 1.2.-.-) > With NAD(+) or NADP(+) as acceptor (EC 1.2.1.-)
Reaction catalysed:
- vanillin + NAD(+) + H2O = vanillate + NADH + 2 H(+)
Rhea reactions: vanillin + NAD(+) + H2O = vanillate + NADH + 2 H(+) (RHEA:13309)

Swiss-Prot proteins (6 in 6 organisms):
- Amycolatopsis sp. (strain ATCC 39116 / 75iv2): vdh (K9UV87)
- Bacillus subtilis (strain 168): yfmT (O06478)
- Corynebacterium glutamicum (strain ATCC 13032 / DSM 20300 / JCM 1318 / BCRC 11384 / CCUG 27702 / LMG 3730 / NBRC 12168 / NCIMB 10025 / NRRL B-2784 / 534): vdh (Q8NMB0)
- Pseudomonas fluorescens: vdh (O69763)
- Pseudomonas sp. (strain HR199 / DSM 7063): vdh (O05619)
- Rhodococcus jostii (strain RHA1): vdh (Q0SCE7)
